A KEGG ortholog group

Functional classification:
- KEGG Orthology (KO) > Brite Hierarchies > Protein families: metabolism > Cytochrome P450
- Cytochrome P450 > Cytochrome P450, animal type > CYP20 family

This ortholog is cytochrome P450 family 20 subfamily A.
KEGG ortholog K07435
Symbol: CYP20A
EC: 1.14.-.-

Genes in model organisms:
- Homo sapiens (human): CYP20A1
- Mus musculus (house mouse): Cyp20a1
- Rattus norvegicus (rat): Cyp20a1
- Danio rerio (zebrafish): cyp20a1

References:
- Stark K et al. mRNA distribution and heterologous expression of orphan cytochrome P450 20A1. Drug Metab Dispos 36:1930-7 (2008) PMID:18541694 [CYP20A1]
